A drug

Properties
* Formula: C37H67NO13
* Exact mass: 733.4612
* Mol weight: 733.93
* Type: PK
* Source: Saccharopolyspora erythraea
* Sequence: 0 Pyk  1 Mtk  2 Mtn  3 Mte  4 Mtk  5 Mtk  6 Mtn

Efficacy
* Antibacterial, Protein biosynthesis inhibitor

Diseases
* Acne vulgaris
* Listeriosis
* Pertussis
* Diphtheria
* Amebiasis
* Syphilis
* Legionnaires' disease

Targets
* 50S ribosomal subunit

Pathways of the targets
* Ribosome (ko03010)

Metabolism
* Enzyme: CYP3A

Interactions
* CYP inhibition: CYP3A
* Transporter inhibition: ABCB1
* Biosynthesis
* map00522  Biosynthesis of 12-, 14- and 16-membered macrolides

Class
* Antibacterial
* DG01551  Macrolide antibiotic
* DG01874  14-membered ring macrolide antibiotic
* Metabolizing enzyme substrate
* DG01633  CYP3A/CYP3A4 substrate
* Metabolizing enzyme inhibitor
* DG02852  CYP3A/CYP3A4 inhibitor
* Transporter inhibitor
* DG01622  ABCB1 inhibitor

The drug described above: Erythromycin (JP18/USP/INN)
KEGG drug D00140
Also called: Akne-mycin (TN); Eryc (TN); Erygel (TN); Pce (TN); Staticin (TN); T-stat (TN)

Products
* ERY (Bryant Ranch Prepack), ERY (Bryant Ranch Prepack), ERY (Padagis Israel Pharmaceuticals), ERY-TAB (Arbor Pharmaceuticals), ERY-TAB (PD-Rx Pharmaceuticals), ERY-TAB (PD-Rx Pharmaceuticals), ERY-TAB (PD-Rx Pharmaceuticals), ERYTHROMYCIN (A-S Medication Solutions), ERYTHROMYCIN (A-S Medication Solutions), ERYTHROMYCIN (A-S Medication Solutions), ERYTHROMYCIN (ARMAS PHARMACEUTICALS), ERYTHROMYCIN (Alembic Pharmaceuticals Limited), ERYTHROMYCIN (Alembic Pharmaceuticals), ERYTHROMYCIN (Amneal Pharmaceuticals NY LLC), ERYTHROMYCIN (Amneal Pharmaceuticals NY LLC), ERYTHROMYCIN (Arbor Pharmaceuticals), ERYTHROMYCIN (Arbor Pharmaceuticals), ERYTHROMYCIN (Ascend Laboratories), ERYTHROMYCIN (Asclemed USA), ERYTHROMYCIN (Asclemed USA), ERYTHROMYCIN (Asclemed USA), ERYTHROMYCIN (Bausch & Lomb Incorporated), ERYTHROMYCIN (Bryant Ranch Prepack), ERYTHROMYCIN (Bryant Ranch Prepack), ERYTHROMYCIN (Bryant Ranch Prepack), ERYTHROMYCIN (Bryant Ranch Prepack), ERYTHROMYCIN (Cadila Pharmaceuticals Limited), ERYTHROMYCIN (Cardinal Health 107), ERYTHROMYCIN (Dr. Reddy's Labratories), ERYTHROMYCIN (Golden State Medical Supply), ERYTHROMYCIN (Golden State Medical Supply), ERYTHROMYCIN (MICRO LABS LIMITED), ERYTHROMYCIN (Mayne Pharma), ERYTHROMYCIN (Modavar Pharmaceuticals LLC), ERYTHROMYCIN (Nivagen Pharmaceuticals), ERYTHROMYCIN (NuCare Pharmaceuticals), ERYTHROMYCIN (NuCare Pharmaceuticals), ERYTHROMYCIN (NuCare Pharmaceuticals), ERYTHROMYCIN (NuCare Pharmaceuticals), ERYTHROMYCIN (NuCare Pharmaceuticals), ERYTHROMYCIN (Orange Pharmaceuticals USA LLC), ERYTHROMYCIN (PD-Rx Pharmaceuticals), ERYTHROMYCIN (PD-Rx Pharmaceuticals), ERYTHROMYCIN (Padagis Israel Pharmaceuticals), ERYTHROMYCIN (Padagis Israel Pharmaceuticals), ERYTHROMYCIN (Padagis US LLC), ERYTHROMYCIN (Preferred Pharmaceuticals), ERYTHROMYCIN (Preferred Pharmaceuticals), ERYTHROMYCIN (Proficient Rx LP), ERYTHROMYCIN (Proficient Rx LP), ERYTHROMYCIN (Proficient Rx LP), ERYTHROMYCIN (REMEDYREPACK), ERYTHROMYCIN (RedPharm Drug), ERYTHROMYCIN (RedPharm Drug), ERYTHROMYCIN (Redpharm Drug), ERYTHROMYCIN (ST. MARY'S MEDICAL PARK PHARMACY), ERYTHROMYCIN (Teva Pharmaceuticals USA), ERYTHROMYCIN (Torrent Pharmaceuticals Limited), ERYTHROMYCIN (Torrent Pharmaceuticals Limited), ERYTHROMYCIN (Wilshire Pharmaceuticals), ERYTHROMYCIN (Wilshire Pharmaceuticals), ERYTHROMYCIN (Zydus Lifesciences Limited), ERYTHROMYCIN (Zydus Pharmaceuticals USA), ERYTHROMYCIN TOPICAL SOLUTION 2% (Saptalis Pharmaceuticals)

Classification
* Anatomical Therapeutic Chemical (ATC) classification > D DERMATOLOGICALS > D10 ANTI-ACNE PREPARATIONS > D10A ANTI-ACNE PREPARATIONS FOR TOPICAL USE > D10AF Antiinfectives for treatment of acne > D10AF02 Erythromycin
* Anatomical Therapeutic Chemical (ATC) classification > J ANTIINFECTIVES FOR SYSTEMIC USE > J01 ANTIBACTERIALS FOR SYSTEMIC USE > J01F MACROLIDES, LINCOSAMIDES AND STREPTOGRAMINS > J01FA Macrolides > J01FA01 Erythromycin
* Anatomical Therapeutic Chemical (ATC) classification > S SENSORY ORGANS > S01 OPHTHALMOLOGICALS > S01A ANTIINFECTIVES > S01AA Antibiotics > S01AA17 Erythromycin
* USP drug classification > Antibacterials > Macrolides > Erythromycin
* USP drug classification > Dermatological Agents > Topical Anti-infectives > Antibacterials, Dermatological > Erythromycin
* USP drug classification > Ophthalmic Agents > Ophthalmic Anti-Infectives > Antibacterials, Ophthalmic > Erythromycin
* Therapeutic category of drugs in Japan > 6  Agents against pathologic organisms and parasites > 61  Antibiotics > 614  Acting mainly on gram-positive bacteria and mycoplasma > 6141  Erythromycins
* Drug groups > Antibacterial > DG01551  Macrolide antibiotic > DG01874  14-membered ring macrolide antibiotic > DG00436  Erythromycin
* Drug groups > Metabolizing enzyme substrate > DG01633  CYP3A/CYP3A4 substrate > DG00436  Erythromycin
* Drug groups > Metabolizing enzyme inhibitor > DG02852  CYP3A/CYP3A4 inhibitor > DG00436  Erythromycin
* Drug groups > Transporter inhibitor > DG01622  ABCB1 inhibitor > DG00436  Erythromycin
* Drug classes > Antibacterial > DG01551  Macrolide antibiotic
* Antimicrobials > Antibacterials > Protein biosynthesis inhibitor > Macrolide
* Drugs listed in the Japanese Pharmacopoeia > Chemicals
* Drug metabolizing enzymes and transporters [br08309.html] > Drug metabolizing enzymes
* Drug metabolizing enzymes and transporters [br08309.html] > Drug transporters
* Prodrugs [br08324.html]

Comment
* Same as: C01912
* Therapeutic category: 6141
* ATC code: D10AF02 J01FA01 S01AA17
* Chemical structure group: DG00436
* Product (DG00436): D00140<JP/US> D01361<JP/US> D02009<JP/US> D02184<JP>
* Product (mixture): D11646<US>

Cross-references
* CAS: 114-07-8
* PubChem: 7847208
* PDB-CCD: ERY[PDBj]
* LigandBox: D00140
* NIKKAJI: J2.892D
